Candidate Homo sapiens genes, from OCR of the figure and alias matching: CR1, CD59, FH, CR2

Caption: Schematic of CR2 site-targeted complement inhibitors. The CR2 moiety of the fusion protein binds the C3 degradation products iC3b, C3dg, and C3d that are covalently attached at sites of complement activation. Complement inhibitory constructs that have previously been prepared and characterized are CR2-Crry (murine inhibitor of C3 activation), CR2-CR1 (human inhibitor of C3 activation), CR2-fH (murine and human inhibitor of the alternative complement pathway), and CR2-CD59 (murine and human inhibitor of MAC formation). F1, factor 1; SP, serum protease; CR1/2, complement receptor 1/2; Crry, complement receptor-1 related protein y.
Paper: Roles of the complement system in alcohol-induced liver disease. Yi Zhou, et al. Clin Mol Hepatol. 2020 Oct;26(4):677-685. PMC7641541, F2
Pathway figure: CR2 site-targeted complement inhibitors
